ZNF658B (Homo sapiens): relations recorded in Comparative Toxicogenomics Database
Pathway Commons computed the links between genes from records about chemicals. Many just mean that two genes share a chemical or a treatment in the cited papers.

ZNF658B is affected by CGP 52608 [PMID 28238834]; aflatoxin B1 [PMID 21641981]; bisphenol A [PMID 23146750]; clorgyline [PMID 19691856]; copper(II) sulfate [PMID 19549813]; cyclosporin A [PMID 27989131]; methylisothiazolinone [PMID 31629900]; methylmercury chloride [PMID 28001369]; perfluorooctanoic acid [PMID 22609092]; trichostatin A [PMID 26272509].
ZNF658B is in a complex with RORA.